Organism: Shewanella oneidensis (strain ATCC 700550 / JCM 31522 / CIP 106686 / LMG 19005 / NCIMB 14063 / MR-1)

Sub-pathway: 5-phospho-alpha-D-ribose 1-diphosphate from D-ribose 5-phosphate (route I)
Step 1 of 1: Ribose-phosphate pyrophosphokinase, gene prs (SO_3837), UniProt Q8EAQ9, EC 2.7.6.1
  D-ribose 5-phosphate + ATP = 5-phospho-alpha-D-ribose 1-diphosphate + AMP + H(+) [RHEA:15609]
  Cofactors: Mg(2+)
  Location: Cytoplasm
  Function: Involved in the biosynthesis of the central metabolite phospho-alpha-D-ribosyl-1-pyrophosphate (PRPP) via the transfer of pyrophosphoryl group from ATP to 1-hydroxyl of ribose-5-phosphate (Rib-5-P).
  Evidence for the pathway: by sequence model

Pathway: 5-phospho-alpha-D-ribose 1-diphosphate biosynthesis (metabolic intermediate biosynthesis) in Shewanella oneidensis (strain ATCC 700550 / JCM 31522 / CIP 106686 / LMG 19005 / NCIMB 14063 / MR-1).
